# Amyloid beta protein oligomer (Amyloid beta A4 protein, APP, UniProt P05067)

Organism: Homo sapiens

## Function
N-APP binds TNFRSF21 triggering caspase activation and degeneration of both neuronal cell bodies (via caspase-3) and axons (via caspase-6)